Elongation factor 1-beta (gene EEF1B2, UniProt P24534, HMDBP08367, locus 2q33.3); also called EF-1-beta

Organism: Homo sapiens
Location: Cytoplasmic
General function: Involved in translation elongation factor activity
Specific function: EF-1-beta and EF-1-delta stimulate the exchange of GDP bound to EF-1-alpha to GTP
Domains: EF-1_beta_acid (PF10587), EF1_GNE (PF00736)

Associated metabolites:
Guanosine triphosphate

Gene Ontology:
Component: eukaryotic translation elongation factor 1 complex; macromolecular complex; protein complex
Function: translation elongation factor activity; translation factor activity, nucleic acid binding; rna binding; binding; nucleic acid binding
Process: macromolecule biosynthetic process; cellular macromolecule biosynthetic process; biosynthetic process; metabolic process; translational elongation

References:
PMID 14702039, PMID 15815621, PMID 15489334, PMID 1286669, PMID 19608861, PMID 18669648, PMID 19690332, PMID 18691976, PMID 19369195, PMID 15302935, PMID 17081983, PMID 19413330, PMID 17487921, PMID 17287340, PMID 17693683, PMID 18318008, PMID 1286667, PMID 1886777, PMID 1710449